D-mannitol(in) = D-mannitol(out)
Rhea reaction RHEA:81355

Participants:
- D-mannitol (inside): CHEBI:16899; formula C6H14O6, charge 0; SMILES OC[C@@H](O)[C@@H](O)[C@H](O)[C@H](O)CO
- D-mannitol (outside): CHEBI:16899; formula C6H14O6, charge 0; SMILES OC[C@@H](O)[C@@H](O)[C@H](O)[C@H](O)CO
Reaction SMILES (left to right): OC[C@@H](O)[C@@H](O)[C@H](O)[C@H](O)CO>>OC[C@@H](O)[C@@H](O)[C@H](O)[C@H](O)CO
Status: approved, transport across a membrane, chemically balanced.

Enzymes curated in Swiss-Prot (3 proteins, 3 organisms):
- Homo sapiens (Human): AQP9, Aquaporin-9 (O43315; curator inference; PMID:10564231)
- Mus musculus (Mouse): Aqp9, Aquaporin-9 (Q9JJJ3; by similarity)
- Rattus norvegicus (Rat): Aqp9, Aquaporin-9 (P56627; curator inference; PMID:9733774)

Literature: PMID:9733774, PMID:10564231
